Relations of Homo sapiens HK2 in Comparative Toxicogenomics Database, through Pathway Commons
Gene-to-gene relations here were derived automatically, often by joining two papers through a shared chemical. They need not mean that one gene acts on the other.

HK2 changes the state of CASP3 [PMID 32619556]; PTK2 [PMID 18772588].
HK2 controls expression of BAX [PMID 32619556]; BCL2 [PMID 32619556].
HK2 has its expression controlled by AR; ATF4 [PMID 32569804, 36640941]; ATG4B; BCL2L1 [PMID 29330302]; CTNNBIP1 [PMID 34900531]; G3BP1 [PMID 35945655]; HIF1A [PMID 9436976, 27287256]; HK2-DT [PMID 33656867]; HMGA2 [PMID 34481905]; IGF1R [PMID 29330302]; INS [PMID 28628672]; INSR [PMID 29330302]; MALAT1 [PMID 27287256]; NOG [PMID 27188386]; PIK3CA [PMID 20453058]; PON1 [PMID 21673326]; SLC2A4 [PMID 34904774]; SP1; TGFB1 [PMID 30165855]; TP53 [PMID 20803015]; VDAC1 [PMID 30136359].
HK2 has its state changed by ABCC1 [PMID 12018890, 23052202, 26598702]; AQP7 [PMID 11972053, 32406909]; AQP9 [PMID 11972053, 15336539, 16968895, 19100828, 19341753, 23563754 and 3 more]; AS3MT [PMID 28537708, 32406909]; CSF3 [PMID 22940758, 26598702]; CTSL [PMID 23968587, 32406909]; GSTO1 [PMID 16930657, 32406909]; PNP [PMID 12928150, 19248796, 32406909]; SLC2A1 [PMID 17064664, 26598702]; SLCO1B1 [PMID 16479312, 32406909].
HK2 is affected by (-)-epigallocatechin 3-gallate [PMID 16084531, 22079256]; (R)-adrenaline [PMID 36423730]; (S)-naringenin [PMID 36235125]; 1,10-phenanthroline [PMID 19502547]; 17beta-estradiol [PMID 20106945, 21632981, 23019147, 30165855, 31614463]; 17beta-hydroxy-5alpha-androstan-3-one [PMID 29581250]; 2,2',4,4',5,5'-hexachlorobiphenyl [PMID 20394812]; 2,2',4,4'-Tetrabromodiphenyl ether [PMID 19095052]; 2,2',5,5'-tetrachlorobiphenyl [PMID 36804509]; 2,3,7,8-tetrachlorodibenzodioxine [PMID 17035482, 17942748, 19933214, 20106945, 26159488, 27562557 and 2 more]; 2-deoxy-D-glucose [PMID 32619556, 34481905, 35945655, 36336208]; 3,3',4,4',5-pentachlorobiphenyl [PMID 34256052, 35618242]; 3-bromopyruvic acid [PMID 21548882]; 3-isobutyl-1-methyl-7H-xanthine [PMID 28628672]; 3-methyladenine [PMID 32569804, 34481905, 36336208]; 4,4'-sulfonyldiphenol [PMID 34186270]; 4-chlorobiphenyl [PMID 25417049]; 4-phenylbutyric acid [PMID 32569804, 36473502]; 5-fluorouracil [PMID 16595493]; Acetylglucosamine [PMID 18047607]; Arsenic [PMID 32525701]; Arsenic Trioxide [PMID 26598702]; BKM120 [PMID 36139627]; Bisphenol B [PMID 34186270]; CCCP [PMID 34481905].
HK2 is affected by CGP 52608 [PMID 28238834]; LY294002 [PMID 35122754]; Lactic Acid [PMID 30851411, 36336208]; N-acetyl-L-cysteine [PMID 16084531]; N-methyl-4-phenylpyridinium [PMID 24810058]; N-oxalylglycine [PMID 35504338]; Radon [PMID 32198912]; Resveratrol [PMID 16979140]; Rosiglitazone [PMID 15619071, 29910772]; Tungsten carbide [PMID 20105288]; Yessotoxin [PMID 30679557]; acrylamide [PMID 21319176, 32763439]; aflatoxin B1 [PMID 32234424]; aldehyde [PMID 25014914]; all-trans-retinoic acid [PMID 23724009, 33167477]; alpha-cyano-4-hydroxycinnamic acid [PMID 26384349]; aristolochic acid A [PMID 33212167]; arsenite(3-) [PMID 32406909]; azaspiracid [PMID 28939011]; azathioprine [PMID 22623647]; benzo[a]pyrene [PMID 20106945, 21632981, 27901495]; benzo[a]pyrene diol epoxide I [PMID 19150397, 20382639]; benzoates [PMID 29472718]; bis(2-ethylhexyl) phthalate [PMID 27614199, 37703926]; bisphenol A [PMID 25181051, 28628672, 30903817, 34186270, 36235125].
HK2 is affected by bisphenol F [PMID 34147605, 34186270]; bruceine D [PMID 34900531]; butanal [PMID 26079696]; cadmium atom [PMID 21694771, 32917723, 34416349, 34481905, 35301059, 36336208]; carteolol [PMID 37120125]; chloroquine [PMID 30821613]; chromium(6+) [PMID 30690063, 32525551]; clotrimazole [PMID 20724915, 25863232]; cobalt atom [PMID 20105288]; cobalt dichloride [PMID 19502547, 20105288, 22202117, 24612858]; cobalt(2+) sulfate [PMID 19502547]; copper(II) sulfate [PMID 19549813]; curcumin [PMID 36640941]; cyclosporin A [PMID 25562108, 27989131]; desferrioxamine B [PMID 34126102, 36116563]; dexamethasone [PMID 28628672]; dibutyl phthalate [PMID 21266533, 37703926]; dicrotophos [PMID 28302478]; dimercaprol [PMID 26598702]; dinophysistoxin 1 [PMID 28939011]; dioxygen [PMID 19502547, 20042640, 24236059, 26087400, 30381462, 34900531]; dorsomorphin [PMID 27188386]; doxorubicin [PMID 16595493, 19915844, 26873546, 29653124, 29803840, 34126102]; endosulfan [PMID 26159488, 36753968]; ethyl methanesulfonate [PMID 23649840].
HK2 is affected by formaldehyde [PMID 23649840, 35504338, 36116563]; genistein [PMID 23019147]; glutathione [PMID 34904774]; hydrogen peroxide [PMID 20044591]; imatinib methanesulfonate [PMID 25863232]; indometacin [PMID 28628672]; ivermectin [PMID 34904774]; lead(0) [PMID 22313790]; leflunomide [PMID 28988120, 29427785]; leptomycin B [PMID 20803015]; lipopolysaccharide [PMID 21540303]; methyl methanesulfonate [PMID 23649840]; methylmercury chloride [PMID 23179753, 27188386]; myricetin [PMID 36116563]; nickel atom [PMID 24768652, 25583101, 27452194]; nickel dichloride [PMID 12426141, 12729255, 12839937, 21455298, 23566959, 24612858 and 2 more]; nickel sulfate [PMID 22714537]; ochratoxin A [PMID 32835834]; okadaic acid [PMID 28939011]; pentanal [PMID 26079696]; potassium chromate [PMID 22079256, 22714537]; potassium dichromate [PMID 32569804, 36473502]; propanal [PMID 26079696]; quercetin [PMID 15661808, 21632981, 35945655]; quizartinib [PMID 30821613].
HK2 is affected by ribonucleotide; rotenone [PMID 17702527, 29955902]; roxadustat [PMID 33596451]; silicon dioxide [PMID 22300531, 25351596, 25895662]; sirolimus [PMID 36336208, 36640941]; sodium arsenite [PMID 27287256]; sodium dodecyl sulfate [PMID 31734321]; sotorasib [PMID 36139627]; sunitinib [PMID 31533062]; thapsigargin [PMID 21694771, 22378314]; thimerosal [PMID 27188386]; tolfenamic acid [PMID 31381904]; torkinib [PMID 30679557]; trametinib [PMID 36139627]; trichostatin A [PMID 24935251, 26272509, 27188386]; tunicamycin [PMID 22378314, 36473502]; ubiquinone-0 [PMID 36847822]; urethane [PMID 28818685]; valproic acid [PMID 23179753, 24383497, 25979313, 27188386, 29154799]; vorinostat [PMID 26272509, 27188386]; zearalenone [PMID 32119988]; zinc dichloride [PMID 22202117].
HK2 is in a complex with AKT1; G3BP1; RORA; VDAC1.